A microbial biodegradation pathway
[Compounds] [BBD Main Menu]
This metapathway map was contributed by Doug Hershberger of the University of Minnesota.
The s-triazine compounds include many pesticides of widespread use in agriculture. S-triazines are characterized by a symmetrical hexameric ring consisting of alternating carbon and nitrogen atoms (pictured below).
s-triazine structure (2k)
This meta-pathway will primarily discuss the s-triazine pesticides and similar compounds; however, there are many other groups of s-triazine compounds.
In the s-triazine family, atrazine is the most widely used, and the most studied. The pathways below are largely derived from knowledge of the atrazine degradation pathways. Other s-triazines may be degraded by similar mechanisms.
In representing the compounds below, we show only the primary ring, amino residues and R-groups. The composition of the R-groups for each compound is designated by the abbreviations employed by Cook (1987, FEMS Microbiol. Rev. 46 93-116) or developed here, as summarized below.
legend.gif (7k)
The points at which many common triazines feed into the catabolism pathway are shown below. The degree to which these compounds have been studied is indicated by the appearance of the arrow from the compound name to its entry to the pathway.
well_known.gif (1k) Well Known: Degradation of this compound is well established. Most of the steps and many of the genes catalyzing them have been identified.
known.gif (1k) Known: Degradation of this compound is well established. Many of the steps and a few of the genes catalyzing them have been identified.
partially_known.gif (1k) Partially Known: Degradation of this compound has been observed. Intermediates have been identified which suggest the steps shown here.
putative.gif (1k) Putative: Degradation of this compound has been observed. Based on its degradation and the few intermediates identified, it may be degraded through the shown pathway.
unknown.gif (1k) Unknown: Partial degradation of this compound has been observed. It possibly may be degraded through the shown pathway.
Click on a boxed name or phrase for more information. Click on a [*] to see an example of that type of reaction in the atrazine pathway.
triazine meta pathway (20k)
Click on a boxed name or phrase for more information. Click on a [*] to see an example of that type of reaction in the atrazine pathway.
[Compounds] [BBD Main Menu]

Reactions in order from the starting compound:

Pathway: s-Triazine Metabolism Metapathway (EAWAG-BBD).